subtilisin (EC 3.4.21.62): catalytic mechanism

Subtilisin is an extracellular enzyme secreted by Bacillus amyloliquefaciens and belongs to the alpha/beta subtilase family. It is a serine-class endoprotease, hydrolysing peptide bonds with broad specificity and a preference for a large uncharged residue in the P1 binding site.
Reference protein: Subtilisin BPN', apr (P00782) of Bacillus amyloliquefaciens (Bacillus velezensis)
Reaction: dipeptide zwitterion (CHEBI:90799) + water (CHEBI:15377) => 2 L-alpha-amino acid zwitterion (CHEBI:59869)

Catalytic residues:
- Ser328 (Ser221 in PDB 1s01 chain A, CATH 3.40.50.200), main-N: electrostatic interaction, electrostatic stabiliser
- Ser328 (Ser221 in PDB 1s01 chain A, CATH 3.40.50.200): nucleofuge, nucleophile, proton acceptor, proton donor
- Asn262 (Asn155 in PDB 1s01 chain A, CATH 3.40.50.200): electrostatic interaction, electrostatic stabiliser
- Asp139 (Asp32 in PDB 1s01 chain A, CATH 3.40.50.200): electrostatic interaction, electrostatic stabiliser
- His171 (His64 in PDB 1s01 chain A, CATH 3.40.50.200): proton acceptor, proton donor

Mechanism proposal 1 (rating 3 of 3): His 171 acts as a general base, deprotonating Ser 328. Ser 328 performs nucleophilic attack on the carbonyl carbon of the amide bond. This results in a tetrahedral transition state, which is stabilised through Coulombic interactions with protonated His 171, hydrogen bonding with the backbone amide of Ser 328 and the amide side-chain of Asn 262. The transition state is also stabilised by hydrogen bonding between the P1 amide nitrogen and the carbonyl oxygen of Ser 232. His 171 is stabilised by electrostatic interactions with Asp 139. The tetrahedral transition state collapses, forming an acyl-enzyme and His 171 acts as a general acid, protonating the amide leaving group. His 171 acts as a general base, deprotonating a water molecule. The activated water molecule performs nucleophilic attack upon the acyl enzyme, forming a tetrahedral transition state. The tetrahedral transition state collapses, forming the acid component of the substrate and Ser 328. His 171 acts as a general acid, protonating the leaving group Ser 328.
Step 1. His171 deprotonates Ser328 activating it to attack the carbon of the peptide bond in a nucleophilic addition.
Step 2. The tetrahedral transition state collapses, forming an acyl-enzyme and His171 acts as a general acid, protonating the amide leaving group
Step 3. His171 abstracts a proton from a water which in turn activates it to attack the carbon of the ester bond in a nucleophilic addition to produce another transition state tetrahedral intermediate
Step 4. The tetrahedral transition state collapses, forming the acid component of the substrate and Ser328. His171 acts as a general acid, protonating the leaving group Ser328 which returns the enzyme to its native state.
Chemical components: bimolecular nucleophilic addition, overall product formed, native state of enzyme regenerated, proton transfer, unimolecular elimination by the conjugate base, intermediate collapse, overall reactant used, intermediate formation, rate-determining step
References: Refined crystal structure of the complex of subtilisin BPN? and Streptomyces subtilisin inhibitor at 1.8 p resolution (PMID:1920411); Site-directed mutagenesis and the role of the oxyanion hole in subtilisin. (PMID:3520553); Role of a Buried Acid Group in the Mechanism of Action of Chymotrypsin (PMID:5764436); Functional interaction among catalytic residues in subtilisin BPN′ (PMID:2199971); doi:10.1006/jmbi.1996.0225
